Lipopolysaccharide biosynthesis in Burkholderia ambifaria (strain ATCC BAA-244 / DSM 16087 / CCUG 44356 / LMG 19182 / AMMD) (Burkholderia cepacia (strain AMMD))

Class: Bacterial outer membrane biogenesis

Member: 3-deoxy-manno-octulosonate cytidylyltransferase 1, gene kdsB1 (Bamb_2595), UniProt Q0BCH2, EC 2.7.7.38
  3-deoxy-alpha-D-manno-oct-2-ulosonate + CTP = CMP-3-deoxy-beta-D-manno-octulosonate + diphosphate [RHEA:23448]
  Location: Cytoplasm
  Evidence for the pathway: by sequence model
Member: 3-deoxy-manno-octulosonate cytidylyltransferase 2, gene kdsB2 (Bamb_6184), UniProt Q0B295, EC 2.7.7.38
  3-deoxy-alpha-D-manno-oct-2-ulosonate + CTP = CMP-3-deoxy-beta-D-manno-octulosonate + diphosphate [RHEA:23448]
  Location: Cytoplasm
  Evidence for the pathway: by sequence model
